A model of IRAK1c regulation of inflammation
A Novel Splice Variant of Interleukin-1 Receptor (IL-1R)-Associated Kinase 1 Plays a Negative Regulatory Role in Toll/IL-1R-Induced Inflammatory Signaling . Navin Rao, et al. Mol Cell Biol. 2005 Aug;25(15):6521-6532. PMC1190355, F8

A model of IRAK1c regulation of inflammation. Upon TIR activation by the appropriate ligand, the Tollip-IRAK1 complex is recruited to the TIR receptor at the membrane and interacts with MyD88 and TRAF6. IRAK4 phosphorylates IRAK1 (1) resulting in IRAK1 autophosphorylation and activation (2). IRAK1 then disengages from the receptor complex of MyD88 and Tollip (3) but remains associated with TRAF6, resulting in activation of the NF-κB pathway and production of proinflammatory cytokines (4). The splice variant IRAK1c cannot be phosphorylated by IRAK4, does not undergo autophosphorylation, and thus does not activate downstream signaling events.

Possible Homo sapiens genes, matched automatically to the figure's text: IRAK4, MYD88, TRAF6, TOLLIP
Possible Mus musculus genes, matched automatically to the figure's text: Irak4, Myd88, Traf6, Tollip
